SPATA12
Organism: Homo sapiens
Identifier: Q7Z6I5
Protein name: Spermatogenesis-associated protein 12

Regulation collected from pathway and interaction resources:
- AR (Androgen receptor) regulates transcription of SPATA12 [HTRIdb; PMID 20610535]
- FOSB+JUN complex induces transcription of SPATA12 [ExTRI, NTNU.Curated; PMID 22981541]
- FOSB+JUNB complex induces transcription of SPATA12 [ExTRI, NTNU.Curated; PMID 22981541]
- FOSB+JUND complex induces transcription of SPATA12 [ExTRI, NTNU.Curated; PMID 22981541]
- FOSL1+JUN complex induces transcription of SPATA12 [ExTRI, NTNU.Curated; PMID 22981541]
- FOSL1+JUNB complex induces transcription of SPATA12 [ExTRI, NTNU.Curated; PMID 22981541]
- FOSL1+JUND complex induces transcription of SPATA12 [ExTRI, NTNU.Curated; PMID 22981541]
- FOSL2+JUN complex induces transcription of SPATA12 [ExTRI, NTNU.Curated; PMID 22981541]
- FOSL2+JUNB complex induces transcription of SPATA12 [ExTRI, NTNU.Curated; PMID 22981541]
- FOSL2+JUND complex induces transcription of SPATA12 [ExTRI, NTNU.Curated; PMID 22981541]
- FOS+JUN complex induces transcription of SPATA12 [ExTRI, NTNU.Curated; PMID 22981541]
- FOS+JUNB complex induces transcription of SPATA12 [ExTRI, NTNU.Curated; PMID 22981541]
- FOS+JUND complex induces transcription of SPATA12 [ExTRI, NTNU.Curated; PMID 22981541]
- JUN complex induces transcription of SPATA12 [ExTRI, NTNU.Curated; PMID 22981541]
- JUN (Transcription factor Jun) induces transcription of SPATA12 [NTNU.Curated; PMID 22981541]
- JUNB complex induces transcription of SPATA12 [ExTRI, NTNU.Curated; PMID 22981541]
- JUNB+JUND complex induces transcription of SPATA12 [ExTRI, NTNU.Curated; PMID 22981541]
- JUND complex induces transcription of SPATA12 [ExTRI, NTNU.Curated; PMID 22981541]
- JUN+JUNB complex induces transcription of SPATA12 [ExTRI, NTNU.Curated; PMID 22981541]
- JUN+JUND complex induces transcription of SPATA12 [ExTRI, NTNU.Curated; PMID 22981541]

Intercellular roles and location: intracellular